Pathway figure: Biomarkers in the Pathways in cancer
Paper: Potential Applications of DNA, RNA and Protein Biomarkers in Diagnosis, Therapy and Prognosis for Colorectal Cancer: A Study from Databases to AI-Assisted Verification. Xueli Zhang, et al. Cancers (Basel). 2019 Feb;11(2):172. PMC6407036, F3
Automatic matches of the figure's words to Homo sapiens gene names (unchecked): GEM, POR, CBL, MAL, LALL, TEK, TH, SMAD1, APC, ACF, BAD, CASP9, CASP3, MSH2, SMAD4, MSH3, CAT, BAX, POLK, EGF, GH2, MTOR, AR, 107966124, SMAD2, BAS

Caption: Biomarkers in the Pathways in cancer. (A) Various cancer pathways involve in different cancer initiation and progression. (B) CRC biomarkers for diagnosis, therapy and prognosis biomarkers in the CBD were mapped in different colours in Pathways in cancer. The CRC biomarkers have been associated with apoptosis, cell proliferation, VEGF signalling pathway and Ras signalling pathway in the Pathways in cancer. Red: diagnosis biomarker; Blue: treatment biomarker; Purple: prognosis biomarker; Orange: diagnosis & treatment biomarker; Yellow: treatment & prognosis biomarker; Pink: diagnosis & treatment & prognosis biomarker.
